Locally secreted to GI-tract
Organism: Homo sapiens
Source: HPA secretome, mainclass

Members (85):
1. AMY1A, AMY1B, AMY1C, AMY2A, AMY2B, BPIFA2, CA6, CBLIF, CELA2A, CELA2B, CELA3A, CELA3B, CLCA1, CLPS, CPA1, CPA2, CPB1, CST1, CST2, CST4, CST5, CTRB1, CTRB2, CTRC, CTRL, DEFA5, DEFA6, FAM3D, GAST, GKN1, GKN2, HTN1, HTN3, INS-IGF2, ITLN2, KLK1, KLK9, LACRT, LEG1, LIPF, LPO, LYPD8, MEP1B, MUC13, MUC5AC, MUC6, MUC7, NRG4, NTS, NXPE4
2. PGA3, PGA4, PGA5, PGC, PLA2G1B, PM20D1, PNLIP, PNLIPRP1, PRAP1, PRB2, PRB3, PRH2, PRR27, PRR4, PRSS1, PRSS2, PRSS27, PRSS3, REG1A, REG1B, REG3A, REG3G, REG4, RNASE1, RNASE8, SERPINI2, SMR3A, SMR3B, SPINK1, SPINK4, STATH, TFF1, TFF2, ZG16, ZG16B